Regulated entity: ATXN10
Type: protein
Organism: Homo sapiens
Identifier: Q9UBB4
Protein name: Ataxin-10

Curated causal relations that act on it:
1. PLK1 (Serine/threonine-protein kinase PLK1) down-regulates ATXN10 by phosphorylation at Ser77 (QVENLASsLQLITEC), Thr82 (ASSLQLItECFRCLR).
  Evidence (PMID 21857149; Homo sapiens): Phosphorylation of ataxin-10 by polo-like kinase 1 is required for cytokinesis. Plk1 phosphorylates ataxin-10 at s77 and t82 in vitro. we found that ataxin-10 is ubiquitinated, and is subject to proteasome-dependent degradation, which is delayed in the 2a mutant. We propose a model in which plk1 phosphorylation of ataxin-10 influences its degradation and cytokinesis